KLK5: pathway-derived functional interactions
Reactome functional interaction network. Organism: Homo sapiens.

- KLK5 acts on [catalysis] CELA2A, FLG, KLK8.
- KLK5 is acted on by [catalysis] ST14.
- KLK5 is functionally linked, without direction, to [same complex, shared input] SPINK5, SPINK6, SPINK9.